# 1-octanol:NAD+ oxidoreductase
KEGG reaction R02878

[Equation]
1-Octanol + NAD+ <=> Octanal + NADH + H+

[Compounds]
* NAD+ (C00003, C21H28N7O14P2)
* NADH (C00004, C21H29N7O14P2)
* H+ (C00080, H)
* 1-Octanol (C00756, C8H18O)
* Octanal (C01545, C8H16O)

[Substrate-product pairs]
* NAD+ / NADH (RC00001)
* 1-Octanol / Octanal (RC00087)

[Enzymes]
* alcohol dehydrogenase (EC 1.1.1.1)
* octanol dehydrogenase (EC 1.1.1.73)

[Cross-references]
* RHEA: 24623
